EC 3.4.24.87: ADAMTS13 endopeptidase (BRENDA) (part 1 of 10)
Reaction: The enzyme cleaves the von Willebrand factor at bond Tyr842-/-Met843 within the A2 domain
Class: Hydrolases > Acting on peptide bonds (peptidases) > Metalloendopeptidases
Synonyms: a disintegrin and metalloprotease with thrombospondin motifs 13, a disintegrin and metalloprotease with thrombospondin type 1 repeats 13, a disintegrin and metalloprotease with thrombospondin-13, a disintegrin and metalloproteinase with a thrombonspondin type 1 motif member 13, a disintegrin-like and metalloprotease with thrombospondin type I repeats 13, a disintegrin-like and metalloprotease with thrombospondin type-1 motifs 13, a disintegrin-like and metalloproteinase domain with thrombospondin type I motifs 13, a disintegrin-like and metalloproteinase with thrombospondin type-1 motifs 13, a disintegrin-like domain and metalloprotease with thrombospondin type I motif, ADAMTS 13, ADAMTS VWF cleaving metalloprotease, ADAMTS-13, ADAMTS13, ADAMTS13 metalloprotease, M12.241, metalloprotease ADAMTS-13, More, plasma metalloprotease ADAMTS13, plasma von Willebrand factor cleaving activity, Upshaw factor, van Willebrand factor processing activity, von Willebrand cleavage protease, von Willebrand factor cleaving protease, von Willebrand factor specific cleaving protease, von Willebrand factor-cleaving metalloprotease, von Willebrand factor-cleaving protease, von Willebrand factor-cleaving proteinase, von-Willebrand factor cleaving protease, von-Willebrand factor degrading protease, von-Willebrand-factor-cleaving protease, VWF cleaving metalloprotease, VWF cleaving protease, vWF protease, VWF-cleaving metalloprotease, vWF-cleaving protease, VWF-CP, vWF-degrading protease, VWFCP, xWF-CP

Protein in Homo sapiens: studied in [Chung 2002, Dong 2002, Soejima 2003, Kokame 2003, Bowen 2003, Furlan 1996, Arai 2001, Zheng 2003, Majerus 2003, Kokame 2002, Sugimoto 2005, Schnog 2006, Plaimauer 2006, Perutelli 2005a, Miyata 2005, Zanardelli 2006, Anderson 2006, Schmugge 2004, Plaimauer 2004, Sanchez-Luceros 2004, Reiter 2005, Perutelli 2005b, Perutelli 2006, Matsukawa 2007, Shida 2008]; studied in [McKinnon 2008, Starke 2007, Jin 2008, Dong 2007, Keeney 2007, Soejima 2006, De Cristofaro 2006, Chung 2008, Turner 2006, Tao 2006, Lam 2007, Wu 2006, Gao 2006, Shenkman 2006, Fuchigami 2008, Gunther 2007, Pereboom 2009, de Mast 2009, Moriki 2010, Scully 2010, Gardner 2009, Zheng 2009, de Groot 2009, Raife 2009, Zanardelli 2009]; studied in [Zhao 2009, Feys 2009, Turner 2009, Zheng 2010, Pos 2010, Jin 2010, McGrath 2010, Wu 2010, Claus 2010, Lancellotti 2010, Trionfini 2009, Palla 2009, Lotta 2010, Kato 2009, Kosugi 2010, Vomund 2009, Dwyre 2009, Park 2009a, Park 2009b, Varadi 2009, Hughes 2009, Niiya 2009, Manea 2010, Sauna 2009, Larkin 2009]; studied in [Akiyama 2009b, Bresin 2009, Kobayashi 2009, Hyun 2009, Schettert 2010, George 2009, Davis 2009, Rossi 2010, de Groot 2010, Zhou 2011, Crawley 2011, Hiura 2010, Skipwith 2010, Lenting 2010, Yeh 2010, Veyradier 2011, Zhang 2011, Graham 2019, South 2017, Rottensteiner 2019, Hassenpflug 2018, Nixon 2019]; ADAMTS13 (Q76LX8) [Plaimauer 2002, Zheng 2001, Zhou 2009, Bongers 2009, Akiyama 2009a, Meng 2009, Bao 2014, Hershko 2012, Wang 2015, De Cock 2015, Desch 2015, Gogia 2015, South 2014, Muia 2014, Ling 2018, Garland 2017, Guo 2019, Kumar 2017, Clark 2018, Connell 2016]; enzyme is a member of the ADAMTS metalloprotease family, disintegrin and metalloproteinase with thrombospondin type I motif [Fujikawa 2001]; genetic analysis of a woman with a family history of chronic recurrent thrombotic thrombocytopenic purpurea and undetectable plasma levels of ADAMTS13 reveals two missense mutations in the heterozygous state: Val88Met substitution in the metalloprotease domain and Gly1239Val substitution in the first CUB domain of ADAMTS13 [Peyvandi 2006]; ADAMTS13 (Q76LX8) (ADAMTS-13 precursor) [Zhou 2005]; ADAMTS13 (Q76LX8) (recombinant) [Gao 2008, Pruss 2008]; ADAMTS13 Val900 polymorphic form [Chen 2010]; paroxysmal and chronic atrial fibrillation patients and healthy controls [Uemura 2009]; diabetic patients and healthy persons [Taniguchi 2010]
Reaction and mechanism in Homo sapiens: The enzyme cleaves the von Willebrand factor at bond Tyr842-/-Met843 within the A2 domain (the cysteine-rich/spacer domains are essential for the proteolytic activity) [Soejima 2003]; The enzyme cleaves the von Willebrand factor at bond Tyr842-/-Met843 within the A2 domain (enzyme is a hemostatic factor) [Kokame 2003]; The enzyme cleaves the von Willebrand factor at bond Tyr842-/-Met843 within the A2 domain (active site sequence HEIGHSFGLEHE 150 amino acid residues from the N-terminus of the protein) [Fujikawa 2001]; The enzyme cleaves the von Willebrand factor at bond Tyr842-/-Met843 within the A2 domain (active site sequence HEXXHXXGXXHD) [Zheng 2001]; The enzyme cleaves the von Willebrand factor at bond Tyr842-/-Met843 within the A2 domain (the spacer region is essential, while the C-terminal thrombospondin type 1 motif and the CUB domain are dispensable in vitro) [Zheng 2003]

References:
[Chung 2002] Chung, D.W.; Fujikawa, K. Processing of von Willebrand Factor by ADAMTS-13 (2002), Biochemistry, 41, 11065-11070.
[Plaimauer 2002] Plaimauer, B.; Zimmermann, K.; Volkel, D.; Antoine, G.; Kerschbaumer, R.; Jenab, P.; Furlan, M.; Gerritsen, H.; Lammle, B.; Schwarz, H.P.; Scheiflinger, F. Cloning, expression, and functional characterization of the von Willebrand factor-cleaving protease (ADAMTS13) (2002), Blood, 100, 3626-3632.
[Dong 2002] Dong, J.F.; Moake, J.L.; Nolasco, L.; Bernardo, A.; Arceneaux, W.; Shrimpton, C.N.; Schade, A.J.; McIntire, L.V.; Fujikawa, K.; Lopez, J.A. ADAMTS-13 rapidly cleaves newly secreted ultralarge von Willebrand factor multimers on the endothelial surface under flowing conditions (2002), Blood, 100, 4033-4039.
[Soejima 2003] Soejima, K.; Matsumoto, M.; Kokame, K.; Yagi, H.; Ishizashi, H.; Maeda, H.; Nozaki, C.; Miyata, T.; Fujimura, Y.; Nakagaki, T. ADAMTS-13 cysteine-rich/spacer domains are functionally essential for von Willebrand factor cleavage (2003), Blood, 102, 3232-3237.
[Kokame 2003] Kokame, K.; Matsumoto, M.; Fujimura, Y.; Miyata, T. VWF73, a region from D1596 to R1668 of von Willebrand factor, provides a minimal substrate for ADAMTS-13 (2003), Blood, 103, 607-612.
[Bowen 2003] Bowen, D.J.; Collins, P.W. An amino acid polymorphism in von Willebrand factor correlates with increased susceptibility to proteolysis by ADAMTS13 (2003), Blood, 103, 941-947.
[Furlan 1996] Furlan, M.; Robles, R.; Lamie, B. Partial purification and characterization of a protease from human plasma cleaving von Willebrand factor to fragments produced by in vivo proteolysis (1996), Blood, 87, 4223-4234.
[Fujikawa 2001] Fujikawa, K.; Suzuki, H.; McMullen, B.; Chung, D. Purification of human von Willebrand factor-cleaving protease and its identification as a new member of the metalloproteinase family (2001), Blood, 98, 1662-1666.
[Arai 2001] Arai, S.; Allan, C.; Streiff, M.; Hutchins, G.M.; Vogelsang, G.B.; Tsai, H.M. Von Willebrand factor-cleaving protease activity and proteolysis of von Willebrand factor in bone marrow transplant-associated thrombotic microangiopathy (2001), Hematol. J., 2, 292-299.
[Zheng 2001] Zheng, X.; Chung, D.; Takayama, T.K.; Majerus, E.M.; Sadler, J.E.; Fujikawa, K. Structure of von Willebrand factor-cleaving protease (ADAMTS13), a metalloprotease involved in thrombotic thrombocytopenic purpura (2001), J. Biol. Chem., 276, 41059-41063.
[Zheng 2003] Zheng, X.; Nishio, K.; Majerus, E.M.; Sadler, J.E. Cleavage of von Willebrand factor requires the spacer domain of the metalloprotease ADAMTS13 (2003), J. Biol. Chem., 278, 30136-30141.
[Majerus 2003] Majerus, E.M.; Zheng, X.; Tuley, E.A.; Sadler, J.E. Cleavage of the ADAMTS13 propeptide is not required for protease activity (2003), J. Biol. Chem., 278, 46643-46648.
[Kokame 2002] Kokame, K.; Matsumoto, M.; Soejima, K.; Yagi, H.; Ishizashi, H.; Funato, M.; Tamai, H.; Konno, M.; Kamide, K.; Kawano, Y.; Miyata, T.; Fujimura, Y. Mutations and common polymorphisms in ADAMTS13 gene responsible for von Willebrand factor-cleaving protease activity (2002), Proc. Natl. Acad. Sci. USA, 99, 11902-11907.
[Sugimoto 2005] Sugimoto, T.; Saigo, K.; Shin, T.; Kaneda, Y.; Manabe, N.; Narita, H.; Wakuya, J.; Imoto, S.; Murayama, T.; Matsumoto, M.; Fujimura, Y.; Nishimura, R.; Koizumi, T.; Kumagai, S. von Willebrand factor-cleaving protease activity remains at the intermediate level in thrombotic thrombocytopenic purpura (2005), Acta Haematol., 113, 198-203.
[Schnog 2006] Schnog, J.J.; Hovinga, J.A.; Krieg, S.; Akin, S.; Laemmle, B.; Brandjes, D.P.; Mac Gillavry, M.R.; Muskiet, F.D.; Duits, A.J.; Duits, A.J. ADAMTS13 activity in sickle cell disease (2006), Am. J. Hematol., 81, 492-498.
[Plaimauer 2006] Plaimauer, B.; Fuhrmann, J.; Mohr, G.; Wernhart, W.; Bruno, K.; Ferrari, S.; Konetschny, C.; Antoine, G.; Rieger, M.; Scheiflinger, F. Modulation of ADAMTS13 secretion and specific activity by a combination of common amino acid polymorphisms and a missense mutation (2006), Blood, 107, 118-125.
[Perutelli 2005a] Perutelli, P.; Amato, S.; Molinari, A.C. Cleavage of von Willebrand factor by ADAMTS-13 in vitro: effect of temperature and barium ions on the proteolysis kinetics (2005), Blood Coagul. Fibrinolysis, 16, 607-611.
[Miyata 2005] Miyata, T.; Kokame, K.; Banno, F. Measurement of ADAMTS13 activity and inhibitors (2005), Curr. Opin. Hematol., 12, 384-389.
[Peyvandi 2006] Peyvandi, F.; Lavoretano, S.; Palla, R.; Valsecchi, C.; Merati, G.; De Cristofaro, R.; Rossi, E.; Mannuccio Mannucci, P. Mechanisms of the interaction between two ADAMTS13 gene mutations leading to severe deficiency of enzymatic activity (2006), Hum. Mutat., 27, 330-336.
[Zhou 2005] Zhou, W.; Dong, L.; Ginsburg, D.; Bouhassira, E.E.; Tsai, H.M. Enzymatically active ADAMTS13 variants are not inhibited by anti-ADAMTS13 autoantibodies: a novel therapeutic strategy? (2005), J. Biol. Chem., 280, 39934-39941.
[Zanardelli 2006] Zanardelli, S.; Crawley, J.T.; Chion, C.K.; Lam, J.K.; Preston, R.J.; Lane, D.A. ADAMTS13 substrate recognition of von Willebrand factor A2 domain (2006), J. Biol. Chem., 281, 1555-1563.
[Anderson 2006] Anderson, P.J.; Kokame, K.; Sadler, J.E. Zinc and calcium ions cooperatively modulate ADAMTS13 activity (2006), J. Biol. Chem., 281, 850-857.
[Schmugge 2004] Schmugge, M.; Dunn, M.S.; Amankwah, K.S.; Blanchette, V.S.; Freedman, J.; Rand, M.L. The activity of the von Willebrand factor cleaving protease ADAMTS-13 in newborn infants (2004), J. Thromb. Haemost., 2, 228-233.
[Plaimauer 2004] Plaimauer, B.; Scheiflinger, F. Expression and characterization of recombinant human ADAMTS-13 (2004), Semin. Hematol., 41, 24-33.
[Sanchez-Luceros 2004] Sanchez-Luceros, A.; Farias, C.E.; Amaral, M.M.; Kempfer, A.C.; Votta, R.; Marchese, C.; Salviu, M.J.; Woods, A.I.; Meschengieser, S.S.; Lazzari, M.A. von Willebrand factor-cleaving protease (ADAMTS13) activity in normal non-pregnant women, pregnant and post-delivery women (2004), Thromb. Haemost., 92, 1320-1326.
[Reiter 2005] Reiter, R.A.; Varadi, K.; Turecek, P.L.; Jilma, B.; Knoebl, P. Changes in ADAMTS13 (von-Willebrand-factor-cleaving protease) activity after induced release of von Willebrand factor during acute systemic inflammation (2005), Thromb. Haemost., 93, 554-558.
[Perutelli 2005b] Perutelli, P.; Amato, S.; Calevo, M.G.; Molinari, A.C. Von Willerbrand factor cleaving protease (ADAMTS-13) activity is stable in a set of plasma samples after prolonged storage at -80 Deg (2005), Thromb. Res., 116, 443-445.
[Perutelli 2006] Perutelli, P.; Amato, S.; Molinari, A.C. ADAMTS-13 activity in von Willebrand disease (2006), Thromb. Res., 117, 685-688.
[Matsukawa 2007] Matsukawa, M.; Kaikita, K.; Soejima, K.; Fuchigami, S.; Nakamura, Y.; Honda, T.; Tsujita, K.; Nagayoshi, Y.; Kojima, S.; Shimomura, H.; Sugiyama, S.; Fujimoto, K.; Yoshimura, M.; Nakagaki, T.; Ogawa, H. Serial changes in von Willebrand factor-cleaving protease (ADAMTS13) and prognosis after acute myocardial infarction (2007), Am. J. Cardiol., 100, 758-763.
[Shida 2008] Shida, Y.; Nishio, K.; Sugimoto, M.; Mizuno, T.; Hamada, M.; Kato, S.; Matsumoto, M.; Okuchi, K.; Fujimura, Y.; Yoshioka, A. Functional imaging of shear-dependent activity of ADAMTS13 in regulating mural thrombus growth under whole blood flow conditions (2008), Blood, 111, 1295-1298.
[McKinnon 2008] McKinnon, T.A.; Chion, A.C.; Millington, A.J.; Lane, D.A.; Laffan, M.A. N-linked glycosylation of VWF modulates its interaction with ADAMTS13 (2008), Blood, 111, 3042-3049.
[Starke 2007] Starke, R.; Machin, S.; Scully, M.; Purdy, G.; Mackie, I. The clinical utility of ADAMTS13 activity, antigen and autoantibody assays in thrombotic thrombocytopenic purpura (2007), Br. J. Haematol., 136, 649-655.
[Jin 2008] Jin, M.; Casper, T.C.; Cataland, S.R.; Kennedy, M.S.; Lin, S.; Li, Y.J.; Wu, H.M. Relationship between ADAMTS13 activity in clinical remission and the risk of TTP relapse (2008), Br. J. Haematol., 141, 651-658.
[Dong 2007] Dong, J.F. Structural and functional correlation of ADAMTS13 (2007), Curr. Opin. Hematol., 14, 270-276.
[Keeney 2007] Keeney, S.; Grundy, P.; Collins, P.W.; Bowen, D.J. C1584 in von Willebrand factor is necessary for enhanced proteolysis by ADAMTS13 in vitro (2007), Haemophilia, 13, 405-408.
[Soejima 2006] Soejima, K.; Nakamura, H.; Hirashima, M.; Morikawa, W.; Nozaki, C.; Nakagaki, T. Analysis on the molecular species and concentration of circulating ADAMTS13 in blood (2006), J. Biochem., 139, 147-154.
[De Cristofaro 2006] De Cristofaro, R.; Peyvandi, F.; Baronciani, L.; Palla, R.; Lavoretano, S.; Lombardi, R.; Di Stasio, E.; Federici, A.B.; Mannucci, P.M. Molecular mapping of the chloride-binding site in von Willebrand factor (VWF): energetics and conformational effects on the VWF/ADAMTS-13 interaction (2006), J. Biol. Chem., 281, 30400-30411.
[Chung 2008] Chung, M.C.; Popova, T.G.; Jorgensen, S.C.; Dong, L.; Chandhoke, V.; Bailey, C.L.; Popov, S.G. Degradation of circulating von Willebrand factor and its regulator ADAMTS13 implicates secreted Bacillus anthracis metalloproteases in anthrax consumptive coagulopathy (2008), J. Biol. Chem., 283, 9531-9542.
[Turner 2006] Turner, N.; Nolasco, L.; Tao, Z.; Dong, J.F.; Moake, J. Human endothelial cells synthesize and release ADAMTS-13 (2006), J. Thromb. Haemost., 4, 1396-1404.
[Tao 2006] Tao, Z.; Anthony, K.; Peng, Y.; Choi, H.; Nolasco, L.; Rice, L.; Moake, J.L.; Dong, J.F. Novel ADAMTS-13 mutations in an adult with delayed onset thrombotic thrombocytopenic purpura (2006), J. Thromb. Haemost., 4, 1931-1935.
[Lam 2007] Lam, J.K.; Chion, C.K.; Zanardelli, S.; Lane, D.A.; Crawley, J.T. Further characterization of ADAMTS-13 inactivation by thrombin (2007), J. Thromb. Haemost., 5, 1010-1018.
[Wu 2006] Wu, J.J.; Fujikawa, K.; McMullen, B.A.; Chung, D.W. Characterization of a core binding site for ADAMTS-13 in the A2 domain of von Willebrand factor (2006), Proc. Natl. Acad. Sci. USA, 103, 18470-18474.
[Gao 2006] Gao, W.; Anderson, P.J.; Majerus, E.M.; Tuley, E.A.; Sadler, J.E. Exosite interactions contribute to tension-induced cleavage of von Willebrand factor by the antithrombotic ADAMTS13 metalloprotease (2006), Proc. Natl. Acad. Sci. USA, 103, 19099-19104.
[Shenkman 2006] Shenkman, B.; Budde, U.; Angerhaus, D.; Lubetsky, A.; Savion, N.; Seligsohn, U.; Varon, D. ADAMTS-13 regulates platelet adhesion under flow. A new method for differentiation between inherited and acquired thrombotic thrombocytopenic purpura (2006), Thromb. Haemost., 96, 160-166.
[Fuchigami 2008] Fuchigami, S.; Kaikita, K.; Soejima, K.; Matsukawa, M.; Honda, T.; Tsujita, K.; Nagayoshi, Y.; Kojima, S.; Nakagaki, T.; Sugiyama, S.; Ogawa, H. Changes in plasma von Willebrand factor-cleaving protease (ADAMTS13) levels in patients with unstable angina (2008), Thromb. Res., 122, 618-623.
[Gunther 2007] Gunther, K.; Garizio, D.; Nesara, P. ADAMTS13 activity and the presence of acquired inhibitors in human immunodeficiency virus-related thrombotic thrombocytopenic purpura (2007), Transfusion, 47, 1710-1716.
[Gao 2008] Gao, W.; Anderson, P.J.; Sadler, J.E. Extensive contacts between ADAMTS13 exosites and von Willebrand factor domain A2 contribute to substrate specificity (2008), Blood, 112, 1713-1719.
[Zhou 2009] Zhou, W.; Tsai, H.M. N-Glycans of ADAMTS13 modulate its secretion and von Willebrand factor cleaving activity (2009), Blood, 113, 929-935.
[Pruss 2008] Pruss, C.M.; Notley, C.R.; Hegadorn, C.A.; OBrien, L.A.; Lillicrap, D. ADAMTS13 cleavage efficiency is altered by mutagenic and, to a lesser extent, polymorphic sequence changes in the A1 and A2 domains of von Willebrand factor (2008), Br. J. Haematol., 143, 552-558.
[Bongers 2009] Bongers, T.N.; de Bruijne, E.L.; Dippel, D.W.; de Jong, A.J.; Deckers, J.W.; Poldermans, D.; de Maat, M.P.; Leebeek, F.W. Lower levels of ADAMTS13 are associated with cardiovascular disease in young patients (2009), Atherosclerosis, 207, 250-254.
[Akiyama 2009a] Akiyama, M.; Takeda, S.; Kokame, K.; Takagi, J.; Miyata, T. Production, crystallization and preliminary crystallographic analysis of an exosite-containing fragment of human von Willebrand factor-cleaving proteinase ADAMTS13 (2009), Acta Crystallogr. Sect. F, 65, 739-742.
[Pereboom 2009] Pereboom, I.T.; Adelmeijer, J.; van Leeuwen, Y.; Hendriks, H.G.; Porte, R.J.; Lisman, T. Development of a severe von Willebrand factor/ADAMTS13 dysbalance during orthotopic liver transplantation (2009), Am. J. Transplant., 9, 1189-1196.
[de Mast 2009] de Mast, Q.; Groot, E.; Asih, P.B.; Syafruddin, D.; Oosting, M.; Sebastian, S.; Ferwerda, B.; Netea, M.G.; de Groot, P.G.; van der Ven, A.J.; Fijnheer, R. ADAMTS13 deficiency with elevated levels of ultra-large and active von Willebrand factor in P. falciparum and P. vivax malaria (2009), Am. J. Trop. Med. Hyg., 80, 492-498.
[Moriki 2010] Moriki, T.; Maruyama, I.N.; Igari, A.; Ikeda, Y.; Murata, M. Identification of ADAMTS13 peptide sequences binding to von Willebrand factor (2010), Biochem. Biophys. Res. Commun., 391, 783-788.
[Scully 2010] Scully, M. Inhibitory anti-ADAMTS 13 antibodies: measurement and clinical application (2010), Blood Rev., 24, 11-16.
[Gardner 2009] Gardner, M.; Chion, C.; Groot, R.; Shah, A.; Crawley, J.; Lane, D. A functional calcium-binding site in the metalloprotease domain of ADAMTS13 (2009), Blood, 113, 1149-1157.
[Zheng 2009] Zheng, X. A team player: The disintegrin domain of ADAMTS13 (2009), Blood, 113, 5373-5374.
[de Groot 2009] de Groot, R.; Bardhan, A.; Ramroop, N.; Lane, D.A.; Crawley, J.T. Essential role of the disintegrin-like domain in ADAMTS13 function (2009), Blood, 113, 5609-5616.
[Raife 2009] Raife, T.J.; Cao, W.; Atkinson, B.S.; Bedell, B.; Montgomery, R.R.; Lentz, S.R.; Johnson, G.F.; Zheng, X.L. Leukocyte proteases cleave von Willebrand factor at or near the ADAMTS13 cleavage site (2009), Blood, 114, 1666-1674.
[Zanardelli 2009] Zanardelli, S.; Chion, A.C.; Groot, E.; Lenting, P.J.; McKinnon, T.A.; Laffan, M.A.; Tseng, M.; Lane, D.A. A novel binding site for ADAMTS13 constitutively exposed on the surface of globular VWF (2009), Blood, 114, 2819-2828.
[Zhao 2009] Zhao, B.Q.; Chauhan, A.K.; Canault, M.; Patten, I.S.; Yang, J.J.; Dockal, M.; Scheiflinger, F.; Wagner, D.D. von Willebrand factor-cleaving protease ADAMTS13 reduces ischemic brain injury in experimental stroke (2009), Blood, 114, 3329-3334.
[Feys 2009] Feys, H.B.; Pareyn, I.; Vancraenenbroeck, R.; De Maeyer, M.; Deckmyn, H.; Van Geet, C.; Vanhoorelbeke, K. Mutation of the H-bond acceptor S119 in the ADAMTS13 metalloprotease domain reduces secretion and substrate turnover in a patient with congenital thrombotic thrombocytopenic purpura (2009), Blood, 114, 4749-4752.
[Turner 2009] Turner, N.A.; Nolasco, L.; Ruggeri, Z.M.; Moake, J.L. Endothelial cell ADAMTS-13 and VWF: production, release, and VWF string cleavage (2009), Blood, 114, 5102-5111.
[Zheng 2010] Zheng, X. ADAMTS13 testing: Why bother? (2010), Blood, 115, 1475-1476.
[Pos 2010] Pos, W.; Crawley, J.T.; Fijnheer, R.; Voorberg, J.; Lane, D.A.; Luken, B.M. An autoantibody epitope comprising residues R660, Y661, and Y665 in the ADAMTS13 spacer domain identifies a binding site for the A2 domain of VWF (2010), Blood, 115, 1640-1649.
[Jin 2010] Jin, S.Y.; Skipwith, C.G.; Zheng, X.L. Amino acid residues Arg(659), Arg(660), and Tyr(661) in the spacer domain of ADAMTS13 are critical for cleavage of von Willebrand factor (2010), Blood, 115, 2300-2310.
[McGrath 2010] McGrath, R.T.; McKinnon, T.A.; Byrne, B.; OKennedy, R.; Terraube, V.; McRae, E.; Preston, R.J.; Laffan, M.A.; ODonnell, J.S. Expression of terminal alpha2-6-linked sialic acid on von Willebrand factor specifically enhances proteolysis by ADAMTS13 (2010), Blood, 115, 2666-2673.
[Wu 2010] Wu, T.; Lin, J.; Cruz, M.A.; Dong, J.F.; Zhu, C. Force-induced cleavage of single VWFA1A2A3 tridomains by ADAMTS-13 (2010), Blood, 115, 370-378.
[Chen 2010] Chen, J.; Fu, X.; Wang, Y.; Ling, M.; McMullen, B.; Kulman, J.; Chung, D.W.; Lopez, J.A. Oxidative modification of von Willebrand factor by neutrophil oxidants inhibits its cleavage by ADAMTS13 (2010), Blood, 115, 706-712.
[Claus 2010] Claus, R.A.; Bockmeyer, C.L.; Sossdorf, M.; Loesche, W. The balance between von-Willebrand factor and its cleaving protease ADAMTS13: biomarker in systemic inflammation and development of organ failure? (2010), Curr. Mol. Med., 10, 236-248.
[Lancellotti 2010] Lancellotti, S.; De Filippis, V.; Pozzi, N.; Peyvandi, F.; Palla, R.; Rocca, B.; Rutella, S.; Pitocco, D.; Mannucci, P.M.; De Cristofaro, R. Formation of methionine sulfoxide by peroxynitrite at position 1606 of von Willebrand factor inhibits its cleavage by ADAMTS-13: a new prothrombotic mechanism in diseases associated with oxidative stress (2010), Free Radic. Biol. Med., 48, 446-456.
[Trionfini 2009] Trionfini, P.; Tomasoni, S.; Galbusera, M.; Motto, D.; Longaretti, L.; Corna, D.; Remuzzi, G.; Benigni, A. Adenoviral-mediated gene transfer restores plasma ADAMTS13 antigen and activity in ADAMTS13 knockout mice (2009), Gene Ther., 16, 1373-1379.
[Palla 2009] Palla, R.; Lavoretano, S.; Lombardi, R.; Garagiola, I.; Karimi, M.; Afrasiabi, A.; Ramzi, M.; De Cristofaro, R.; Peyvandi, F. The first deletion mutation in the TSP1-6 repeat domain of ADAMTS13 in a family with inherited thrombotic thrombocytopenic purpura (2009), Haematologica, 94, 289-293.
[Lotta 2010] Lotta, L.A.; Garagiola, I.; Palla, R.; Cairo, A.; Peyvandi, F. ADAMTS13 mutations and polymorphisms in congenital thrombotic thrombocytopenic purpura (2010), Hum. Mutat., 31, 11-19.
[Kato 2009] Kato, R.; Shinohara, A.; Sato, J. ADAMTS13 deficiency, an important cause of thrombocytopenia during pregnancy (2009), Int. J. Obstet. Anesth., 18, 73-77.
[Kosugi 2010] Kosugi, N.; Tsurutani, Y.; Isonishi, A.; Hori, Y.; Matsumoto, M.; Fujimura, Y. Influenza A infection triggers thrombotic thrombocytopenic purpura by producing the anti-ADAMTS13 IgG inhibitor (2010), Intern. Med., 49, 689-693.
[Vomund 2009] Vomund, A.N.; Majerus, E.M. ADAMTS13 bound to endothelial cells exhibits enhanced cleavage of von Willebrand factor (2009), J. Biol. Chem., 284, 30925-30932.
[Dwyre 2009] Dwyre, D.M.; Dursteler, B.; Nashelsky, M.; Friedman, K.D.; Raife, T.J. Value of ADAMTS13 activity and inhibitor in the postmortem diagnosis of thrombotic thrombocytopenic purpura (2009), J. Clin. Apher., 24, 106-110.
[Park 2009a] Park, Y.A.; Hay, S.N.; King, K.E.; Matevosyan, K.; Poisson, J.; Powers, A.; Sarode, R.; Shaz, B.; Brecher, M.E. Is it quinine TTP/HUS or quinine TMA? ADAMTS13 levels and implications for therapy (2009), J. Clin. Apher., 24, 115-119.
[Park 2009b] Park, Y.A.; Hay, S.N.; Brecher, M.E. ADAMTS13 activity levels in patients with human immunodeficiency virus-associated thrombotic microangiopathy and profound CD4 deficiency (2009), J. Clin. Apher., 24, 32-36.
[Varadi 2009] Varadi, K.; Rottensteiner, H.; Vejda, S.; Weber, A.; Muchitsch, E.M.; Turecek, P.L.; Ehrlich, H.J.; Scheiflinger, F.; Schwarz, H.P. Species-dependent variability of ADAMTS13-mediated proteolysis of human recombinant von Willebrand factor (2009), J. Thromb. Haemost., 7, 1134-1142.
[Hughes 2009] Hughes, C.; McEwan, J.R.; Longair, I.; Hughes, S.; Cohen, H.; Machin, S.; Scully, M. Cardiac involvement in acute thrombotic thrombocytopenic purpura: association with troponin T and IgG antibodies to ADAMTS 13 (2009), J. Thromb. Haemost., 7, 529-536.
[Niiya 2009] Niiya, M.; Endo, M.; Shang, D.; Zoltick, P.; Muvarak, N.; Cao, W.; Jin, S.; Skipwith, C.; Motto, D.; Flake, A.; Zheng, X. Correction of ADAMTS13 deficiency by in utero gene transfer of lentiviral vector encoding ADAMTS13 genes (2009), Mol. Ther., 17, 34-41.
[Meng 2009] Meng, H.; Zhang, X.; Blaivas, M.; Wang, M.M. Localization of blood proteins thrombospondin1 and ADAMTS13 to cerebral corpora amylacea (2009), Neuropathology, 29, 664-671.
[Manea 2010] Manea, M.; Tati, R.; Karlsson, J.; Békássy, Z.; Karpman, D. Biologically active ADAMTS13 is expressed in renal tubular epithelial cells (2010), Pediatr. Nephrol., 25, 87-96.
[Sauna 2009] Sauna, Z.E.; Okunji, C.; Hunt, R.C.; Gupta, T.; Allen, C.E.; Plum, E.; Blaisdell, A.; Grigoryan, V.; Geetha, S.; Fathke, R.; Soejima, K.; Kimchi-Sarfaty, C. Characterization of conformation-sensitive antibodies to ADAMTS13, the von Willebrand cleavage protease (2009), PLoS ONE, 4, e6506.
[Larkin 2009] Larkin, D.; de Laat, B.; Jenkins, P.V.; Bunn, J.; Craig, A.G.; Terraube, V.; Preston, R.J.; Donkor, C.; Grau, G.E.; van Mourik, J.A.; ODonnell, J.S. Severe Plasmodium falciparum malaria is associated with circulating ultra-large von Willebrand multimers and ADAMTS13 inhibition (2009), PLoS Pathog., 5, e1000349.
[Akiyama 2009b] Akiyama, M.; Takeda, S.; Kokame, K.; Takagi, J.; Miyata, T. Crystal structures of the noncatalytic domains of ADAMTS13 reveal multiple discontinuous exosites for von Willebrand factor (2009), Proc. Natl. Acad. Sci. USA, 106, 19274-19279.
[Bresin 2009] Bresin, E.; Gastoldi, S.; Daina, E.; Belotti, D.; Pogliani, E.; Perseghin, P.; Scalzulli, P.R.; Paolini, R.; Marceno, R.; Remuzzi, G.; Galbusera, M. Rituximab as pre-emptive treatment in patients with thrombotic thrombocytopenic purpura and evidence of anti-ADAMTS13 autoantibodies (2009), Thromb. Haemost., 101, 233-238.
[Uemura 2009] Uemura, T.; Kaikita, K.; Yamabe, H.; Soejima, K.; Matsukawa, M.; Fuchigami, S.; Tanaka, Y.; Morihisa, K.; Enomoto, K.; Sumida, H.; Sugiyama, S.; Ogawa, H. Changes in plasma von Willebrand factor and ADAMTS13 levels associated with left atrial remodeling in atrial fibrillation (2009), Thromb. Res., 124, 28-32.
[Kobayashi 2009] Kobayashi, T.; Wada, H.; Usui, M.; Sakurai, H.; Matsumoto, T.; Nobori, T.; Katayama, N.; Uemoto, S.; Ishizashi, H.; Matsumoto, M.; Fujimura, Y.; Isaji, S. Decreased ADAMTS13 levels in patients after living donor liver transplantation (2009), Thromb. Res., 124, 541-545.
[Hyun 2009] Hyun, J.; Kim, H.K.; Kim, J.E.; Lim, M.G.; Jung, J.S.; Park, S.; Cho, H.I. Correlation between plasma activity of ADAMTS-13 and coagulopathy, and prognosis in disseminated intravascular coagulation (2009), Thromb. Res., 124, 75-79.
[Schettert 2010] Schettert, I.T.; Pereira, A.C.; Lopes, N.H.; Hueb, W.A.; Krieger, J.E. Association between ADAMTS13 polymorphisms and risk of cardiovascular events in chronic coronary disease (2010), Thromb. Res., 125, 61-66.
[Taniguchi 2010] Taniguchi, S.; Hashiguchi, T.; Ono, T.; Takenouchi, K.; Nakayama, K.; Kawano, T.; Kato, K.; Matsushita, R.; Nagatomo, M.; Nakamura, S.; Nakashima, T.; Maruyama, I. Association between reduced ADAMTS13 and diabetic nephropathy (2010), Thromb. Res., 125, e310-e316.
[George 2009] George, J. ADAMTS13: What it does, how it works, and why its important (2009), Transfusion, 49, 196-198.
[Davis 2009] Davis, A.K.; Makar, R.S.; Stowell, C.P.; Kuter, D.J.; Dzik, W.H. ADAMTS13 binds to CD36: a potential mechanism for platelet and endothelial localization of ADAMTS13 (2009), Transfusion, 49, 206-213.
[Rossi 2010] Rossi, F.C.; Angerami, R.N.; de Paula, E.V.; Orsi, F.L.; Shang, D.; del Guercio, V.M.; Resende, M.R.; Annichino-Bizzacchi, J.M.; da Silva, L.J.; Zheng, X.L.; Castro, V. A novel association of acquired ADAMTS13 inhibitor and acute dengue virus infection (2010), Transfusion, 50, 208-212.
[de Groot 2010] de Groot, R.; Lane, D.A.; Crawley, J.T. The ADAMTS13 metalloprotease domain: roles of subsites in enzyme activity and specificity (2010), Blood, 116, 3064-3072.
[Zhou 2011] Zhou, M.; Dong, X.; Baldauf, C.; Chen, H.; Zhou, Y.; Springer, T.A.; Luo, X.; Zhong, C.; Graeter, F.; Ding, J. A novel calcium-binding site of von Willebrand factor A2 domain regulates its cleavage by ADAMTS13 (2011), Blood, 117, 4623-4631.
[Crawley 2011] Crawley, J.T.; de Groot, R.; Xiang, Y.; Luken, B.M.; Lane, D.A. Unraveling the scissile bond: how ADAMTS13 recognizes and cleaves von Willebrand factor (2011), Blood, 118, 3212-3221.
[Hiura 2010] Hiura, H.; Matsui, T.; Matsumoto, M.; Hori, Y.; Isonishi, A.; Kato, S.; Iwamoto, T.; Mori, T.; Fujimura, Y. Proteolytic fragmentation and sugar chains of plasma ADAMTS13 purified by a conformation-dependent monoclonal antibody (2010), J. Biochem., 148, 403-411.
[Skipwith 2010] Skipwith, C.G.; Cao, W.; Zheng, X.L. Factor VIII and platelets synergistically accelerate cleavage of von Willebrand factor by ADAMTS13 under fluid shear stress (2010), J. Biol. Chem., 285, 28596-28603.
[Lenting 2010] Lenting, P.; Rastegarlari, G. ADAMTS-13: Double trouble for von Willebrand factor (2010), J. Thromb. Haemost., 8, 2775-2777.
[Yeh 2010] Yeh, H.C.; Zhou, Z.; Choi, H.; Tekeoglu, S.; May, W.; Wang, C.; Turner, N.; Scheiflinger, F.; Moake, J.L.; Dong, J.F. Disulfide bond reduction of von Willebrand factor by ADAMTS-13 (2010), J. Thromb. Haemost., 8, 2778-2788.
[Veyradier 2011] Veyradier, A.; Coppo, P. ADAMTS13, von Willebrand factor specific cleaving protease (2011), Med. Sci. (Paris), 27, 1097-1105.
[Zhang 2011] Zhang, J.; Ma, Z.; Dong, N.; Liu, F.; Su, J.; Zhao, Y.; Shen, F.; Wang, A.; Ruan, C. A conformation-sensitive monoclonal antibody against the A2 domain of von Willebrand factor reduces its proteolysis by ADAMTS13 (2011), PLoS ONE, 6, e22157.
[Bao 2014] Bao, J.; Xiao, J.; Mao, Y.; Zheng, X.L. Carboxyl terminus of ADAMTS13 directly inhibits platelet aggregation and ultra large von Willebrand factor string formation under flow in a free-thiol-dependent manner (2014), Arterioscler. Thromb. Vasc. Biol., 34, 397-407.
[Hershko 2012] Hershko, K.; Simhadri, V.L.; Blaisdell, A.; Hunt, R.C.; Newell, J.; Tseng, S.C.; Hershko, A.Y.; Choi, J.W.; Sauna, Z.E.; Wu, A.; Bram, R.J.; Komar, A.A.; Kimchi-Sarfaty, C. Cyclosporin A impairs the secretion and activity of ADAMTS13 (a disintegrin and metalloprotease with thrombospondin type 1 repeat) (2012), J. Biol. Chem., 287, 44361-44371.
[Wang 2015] Wang, Y.; Chen, J.; Ling, M.; Lopez, J.A.; Chung, D.W.; Fu, X. Hypochlorous acid generated by neutrophils inactivates ADAMTS13: an oxidative mechanism for regulating ADAMTS13 proteolytic activity during inflammation (2015), J. Biol. Chem., 290, 1422-1431.
[De Cock 2015] De Cock, E.; Hermans, C.; De Raeymaecker, J.; De Ceunynck, K.; De Maeyer, B.; Vandeputte, N.; Vandenbulcke, A.; Deckmyn, H.; Rottensteiner, H.; De Maeyer, M.; De Meyer, S.F.; Vanhoorelbeke, K. The novel ADAMTS13-p.D187H mutation impairs ADAMTS13 activity and secretion and contributes to thrombotic thrombocytopenic purpura in mice (2015), J. Thromb. Haemost., 13, 283-292.
[Desch 2015] Desch, K.C.; Kretz, C.; Yee, A.; Gildersleeve, R.; Metzger, K.; Agrawal, N.; Cheng, J.; Ginsburg, D. Probing ADAMTS13 substrate specificity using phage display (2015), PLoS ONE, 10, e0122931.
[Gogia 2015] Gogia, S.; Lo, C.Y.; Neelamegham, S. Detection of plasma protease activity using microsphere-cytometry assays with E. coli derived substrates: VWF proteolysis by ADAMTS13 (2015), PLoS ONE, 10, e0126556.
[South 2014] South, K.; Luken, B.M.; Crawley, J.T.; Phillips, R.; Thomas, M.; Collins, R.F.; Deforche, L.; Vanhoorelbeke, K.; Lane, D.A. Conformational activation of ADAMTS13 (2014), Proc. Natl. Acad. Sci. USA, 111, 18578-18583.
[Muia 2014] Muia, J.; Zhu, J.; Gupta, G.; Haberichter, S.L.; Friedman, K.D.; Feys, H.B.; Deforche, L.; Vanhoorelbeke, K.; Westfield, L.A.; Roth, R.; Tolia, N.H.; Heuser, J.E.; Sadler, J.E. Allosteric activation of ADAMTS13 by von Willebrand factor (2014), Proc. Natl. Acad. Sci. USA, 111, 18584-18589.
[Ling 2018] Ling, J.; Ma, Z.; Liu, L.; Yin, J.; Su, J.; Shen, F.; Xie, L.; Hu, S. Identification of a crucial tryptophan residue in ADAMTS13 required for its secretion and enzymatic activity (2018), Clin. Exp. Pharmacol. Physiol., 45, 1181-1186 .
[Garland 2017] Garland, K.S.; Reitsma, S.E.; Shirai, T.; Zilberman-Rudenko, J.; Tucker, E.I.; Gailani, D.; Gruber, A.; McCarty, O.J.T.; Puy, C. Removal of the C-terminal domains of ADAMTS13 by activated coagulation factor XI induces platelet adhesion on endothelial cells under flow conditions (2017), Front. Med., 4, 232 .
[Graham 2019] Graham, S.M.; Chen, J.; Le, J.; Ling, M.; Chung, D.W.; Liles, W.C.; Lopez, J.A. Von Willebrand factor adhesive activity and ADAMTS13 protease activity in HIV-1-infected men (2019), Int. J. Med. Sci., 16, 276-284 .
[South 2017] South, K.; Freitas, M.O.; Lane, D.A. A model for the conformational activation of the structurally quiescent metalloprotease ADAMTS13 by von Willebrand factor (2017), J. Biol. Chem., 292, 5760-5769 .
[Rottensteiner 2019] Rottensteiner, H.; Kaufmann, S.; Rathgeb, A.; Kink, B.; Plaimauer, B.; Matthiessen, P.; Hann, S.; Scheiflinger, F. Temperature-dependent irreversible conformational change of recombinant ADAMTS13 upon metal ion chelation (2019), J. Thromb. Haemost., 17, 995-1002 .
[Guo 2019] Guo, R.; Xie, Y.; Yang, J.; Lu, H.; Ye, P.; Jin, L.; Lin, W. Increasing plasma ADAMTS13 activity is associated with HBeAg seroconversion in chronic hepatitis B patients during 5 years of entecavir treatment (2019), Sci. Rep., 9, 5916 .
[Kumar 2017] Kumar, M.; Cao, W.; McDaniel, J.K.; Pham, H.P.; Raju, D.; Nawalinski, K.; Frangos, S.; Kung, D.; Zager, E.; Kasner, S.E.; Levine, J.M.; Zheng, X.L. Plasma ADAMTS13 activity and von Willebrand factor antigen and activity in patients with subarachnoid haemorrhage (2017), Thromb. Haemost., 117, 691-699 .
[Clark 2018] Clark, C.C.; Mebius, M.M.; de Maat, S.; Tielens, A.G.M.; de Groot, P.G.; Urbanus, R.T.; Fijnheer, R.; Hazenberg, B.P.C.; van Hellemond, J.J.; Maas, C. Truncation of ADAMTS13 by plasmin enhances its activity in plasma (2018), Thromb. Haemost., 118, 471-479 .
[Hassenpflug 2018] Hassenpflug, W.A.; Obser, T.; Bode, J.; Oyen, F.; Budde, U.; Schneppenheim, S.; Schneppenheim, R.; Brehm, M.A. Genetic and Functional Characterization of ADAMTS13 variants in a patient cohort with Upshaw-Schulman syndrome investigated in Germany (2018), Thromb. Haemost., 118, 709-722 .
[Connell 2016] Connell, N.T.; Cheves, T.; Sweeney, J.D. Effect of ADAMTS13 activity turnaround time on plasma utilization for suspected thrombotic thrombocytopenic purpura (2016), Transfusion, 56, 354-359 .
[Nixon 2019] Nixon, C.; Guertin, C.; Sweeney, J. Falsely low ADAMTS13 activity caused by levofloxacin (2019), Transfusion, 59, 2752-2753 .